Quillaic acid
KEGG compound C08972

Properties
  Formula: C30H46O5
  Exact mass: 486.3345
  Mol weight: 486.68

Reactions
  Echinocystic acid <=> Quillaic acid (R13150)
  Quillaic acid <=> Quillaic acid 3-O-beta-D-glucuronide (R13151)

Pathways
  Biosynthesis of various plant secondary metabolites (map00999)
  Metabolic pathways (map01100)
  Biosynthesis of secondary metabolites (map01110)

Modules
  QS-7 biosynthesis, 2,3-epoxysqualene => QS-7 (M00971)

Classification
  Lipids > PR  Prenol lipids > PR01 Isoprenoids > PR0106 C30 isoprenoids (triterpenes) > PR010615 Oleanane triterpenoids
  Phytochemical compounds > Terpenoids > Triterpenoids (C30) > Oleananes
  Dietary phytochemicals [br08012.html] > Other phytochemicals

Cross-references
  CAS: 631-01-6
  PubChem: 11164
  LIPIDMAPS: LMPR0106150037
  KNApSAcK: C00003546
  NIKKAJI: J15.488A
